Ortholog: NADH-quinone oxidoreductase subunit I
KEGG ortholog K00338
Symbol: nuoI
EC: 7.1.1.2

[Reactions catalysed]
* Ubiquinone + NADH + H+ + 4 H+ <=> Ubiquinol + NAD+ + 4 H+ (R11945)
* Ubiquinol + Acceptor <=> Ubiquinone + Reduced acceptor (R02166)

[Pathways]
* Oxidative phosphorylation (map00190)
* Metabolic pathways (map01100)

[Modules]
* NADH:quinone oxidoreductase, prokaryotes (M00144)

[Functional classification]
* Enzymes > 7. Translocases > 7.1  Catalysing the translocation of protons > 7.1.1  Linked to oxidoreductase reactions > 7.1.1.2  NADH:ubiquinone reductase (H+-translocating)

[Genes in model organisms]
* Escherichia coli K-12 MG1655: nuoI
* Mycobacterium tuberculosis H37Rv: nuoI
* Pseudomonas aeruginosa PAO1: nuoI

[Cross-references]
* COG: COG1143
* GO: 0008137
* TC: 3.D.1

[References]
* Bongaerts J et al. Transcriptional regulation of the proton translocating NADH dehydrogenase genes (nuoA-N) of Escherichia coli by electron acceptors, electron donors and gene regulators. Mol Microbiol 16:521-34 (1995) PMID:7565112
* Weidner U et al. The gene locus of the proton-translocating NADH: ubiquinone oxidoreductase in Escherichia coli. Organization of the 14 genes and relationship between the derived proteins and subunits of mitochondrial complex I. J Mol Biol 233:109-22 (1993) PMID:7690854
